PTGER3, prostaglandin E2 receptor EP3 subtype-like (Macaca mulatta)

Lipid-related gene in the LIPID MAPS Proteome Database (LMP014726). Gene ID 703398.

Alternate names: prostaglandin E2 receptor EP3 subtype-like;
Map Location: chromosome:1